dot1l (ZFIN:ZDB-GENE-060503-341)
GO-CAM causal activity model. Organism: Danio rerio.

Annotated activities:
- dot1l acts causally upstream of or within intestinal epithelial structure maintenance [mutant phenotype: PMID 21103407]